MNXR115865: estradiol 6beta-monooxygenase

Reaction: a reduced two electron carrier (MNXM36) + 17beta-estradiol (MNXM733896) + O2 (MNXM735438) = 6beta-hydroxyestradiol-17beta (MNXM3881) + Acceptor (MNXM8975) + H2O (WATER)
Not balanced or not checked.
EC numbers: 1.14.99.11 (estradiol 6beta-monooxygenase)

The same reaction in each source database:
- MetaCyc ESTRADIOL-6-BETA-MONOOXYGENASE-RXN: dioxygen + a reduced two electron carrier + 17beta-estradiol => H2O + an oxidized electron carrier + 6beta-Hydroxyestradiol-17beta
- ModelSEED rxn19679 (estradiol 6beta-monooxygenase; ESTRADIOL-6-BETA-MONOOXYGENASE-RXN.c; estradiol 6beta-hydroxylase; estradiol-17beta,hydrogen-donor:oxygen oxidoreductase (6beta-hydroxylating)): O2 + Estradiol + Donor-H2 = H2O + 6beta-Hydroxyestradiol-17beta + Acceptor
